# Cyclobenzaprine
KEGG drug group DG00775

[Class]
  Musculo-skeletal system agent
  DG02029  Muscle relaxant
  DG01974  Centrally acting muscle relaxant

[Members]
  D07758  Cyclobenzaprine (INN)
  D00772  Cyclobenzaprine hydrochloride (USP)  <US>

[Comment]
  ATC code: M03BX08
